Organism: Escherichia coli K-12

Components:
- tolB (Tol-Pal system protein TolB, UniProt P0A855)
- pal (Peptidoglycan-associated lipoprotein, UniProt P0A912)
- tolQ (Tol-Pal system protein TolQ, UniProt P0ABU9)
- tolR (Tol-Pal system protein TolR, UniProt P0ABV6)
- tolA (Tol-Pal system protein TolA, UniProt P19934)

PDB structures: 2W8B, 2HQS
Evidence: biological system reconstruction evidence based on inference from background scientific knowledge used in manual assertion (ECO:0005547)
References: PMID 17233825

Complex: Tol-Pal cell envelope complex
Complex Portal accession: CPX-5782

Required for the co-ordinated invagination of the envelope layers during cell fission, using proton motive force to establish transient trans-envelope connections at/near the septal ring to draw the outer membrane onto the invaginating proteoglycan and inner membrane layers. Ion potential over the inner membrane is converted by tolQ and R to drive a conformational change in tolA, extending it through meshes of newly split murein to reach for free pal in the outer membrane. On bindng a pal molecule, tolA snaps back, drawing pal inwards, and then disassociates, allowing pal to engage the proteoglycan layer. Also acts to transport colicins classified in group A (colicins A, E1 to E9, K, N, and cloacin DF13) from the outer membrane across the periplasm.

Properties: tolQ, tolR and tolA are integral inner-membrane proteins that interact via their transmembrane domains. tolB is a soluble periplasmic protein and pal is anchored to the outer membrane The beta-propeller domain of the periplasmic protein tolB is responsible for its interaction with pal. tolB also interacts with the outer-membrane peptidoglycan-associated proteins lpp (P69776) and ompA.(P0A910).

Gene Ontology: membrane (GO:0016020); regulation of membrane invagination (GO:1905153); cell division (GO:0051301); bacteriocin transmembrane transporter activity (GO:0022885)